# E2F2
Organism: Homo sapiens
Identifier: Q14209
Protein name: Transcription factor E2F2

Regulation collected from pathway and interaction resources:
- RB1 (Retinoblastoma-associated protein) inhibits E2F2 [DIP, ELM, HINT, HPRD, IntAct, LMPID, Lit-BM-17, SIGNOR, SPIKE, Wang; PMID 7739537, 8657117, 12502741, 27567532, 15949438, 16360038, 17380128, 8246996, 8832394, 22569856, 17488475, 16189514]
- TFDP1 (Transcription factor Dp-1) activates E2F2 [DIP, HPRD, IntAct, SPIKE, Wang; PMID 7739537, 8657117, 8755520, 20211142, 16189514]
- TFDP2 (Transcription factor Dp-2) activates E2F2 [DIP, HPRD, SPIKE, Wang; PMID 7739537, 8755520, 16189514]
- BRD2 (Bromodomain-containing protein 2) acts on E2F2 [BioGRID, HPRD, PhosphoPoint; PMID 12145330, 10965846]
- CDK3 (Cyclin-dependent kinase 3) acts on E2F2 [HINT, HPRD, PhosphoPoint; PMID 11733001, 8846921]
- E2F1 (Transcription factor E2F1) activates E2F2 [ACSN, SPIKE, Wang; PMID 15014447, 18319725]
- Signalling regulators without a cited paper, each inhibits E2F2: CCNA1, CCND1, CCND2, CCND3, CDK2, CDK4, CDK6, CDKN1A, CDKN2A [Wang]; MIR17HG [KEGG]
- Signalling regulators without a cited paper, each activates E2F2: CCNA2, CCNE1 [Wang]
- E2F4 (Transcription factor E2F4) induces transcription of E2F2 [DoRothEA-A, ENCODE-proximal, GEREDB, HTRIdb, PAZAR, ReMap, RegNetwork, TRED, DoRothEA confidence A; PMID 15718499, 17531812, 21247883, 9149906]
- KLF1 (Krueppel-like factor 1) induces transcription of E2F2 [ExTRI, NTNU.Curated; PMID 18852285, 19457859]
- AR (Androgen receptor) regulates transcription of E2F2 [HTRIdb; PMID 20610535]
- E2F7 (Transcription factor E2F7) represses transcription of E2F2 [GOA; PMID 12893818]
- GTF2I (General transcription factor II-I) induces transcription of E2F2 [ExTRI, NTNU.Curated; PMID 16055503]
- RB1 (Retinoblastoma-associated protein) represses transcription of E2F2 [TRRUST; PMID 9671466]
- SMAD3 (SMAD family member 3) induces transcription of E2F2 [ExTRI, NTNU.Curated; PMID 16055503]
- STAT6 (Signal transducer and activator of transcription 6) regulates transcription of E2F2 [PAZAR; PMID 21828071]
- Transcription factors without a cited paper, each regulates transcription of E2F2: CEBPA [KEGG, PAZAR, DoRothEA confidence A]
- hsa-miR-31 targets the mRNA of E2F2 [miRDeathDB, miRTarBase; PMID 20179198, 27174918]
- hsa-let-7a targets the mRNA of E2F2 [miRTarBase; PMID 20418948]
- hsa-miR-125b targets the mRNA of E2F2 [miRTarBase; PMID 22999819]
- hsa-miR-155-5p targets the mRNA of E2F2 [miRTarBase; PMID 26967247]
- hsa-miR-20;hsa-miR-20a targets the mRNA of E2F2 [ncRDeathDB; PMID 17135249]
- hsa-miR-20a-3p targets the mRNA of E2F2 [ncRDeathDB; PMID 17135249]
- hsa-miR-24-3p targets the mRNA of E2F2 [miR2Disease, miRTarBase, miRecords; PMID 19748357]
- hsa-miR-26a-5p targets the mRNA of E2F2 [miRTarBase; PMID 26458859]
- hsa-miR-31* targets the mRNA of E2F2 [miRDeathDB; PMID 20179198]
- hsa-miR-455-5p targets the mRNA of E2F2 [miRTarBase; PMID 33342041]
- hsa-miR-491 targets the mRNA of E2F2 [miRTarBase; PMID 33342041]
- hsa-miR-522-3p targets the mRNA of E2F2 [miRTarBase; PMID 33028939]
- hsa-miR-631 targets the mRNA of E2F2 [miRTarBase; PMID 35353027]
- hsa-miR-98 targets the mRNA of E2F2 [miRTarBase; PMID 19528081]
- Binding partners, no direction known: ARID3A [HPRD, SPIKE; PMID 15017387]; BCAR1 [HPRD, SPIKE; PMID 16169070]; MCPH1 [DOMINO, SPIKE; PMID 18660752]; RYBP [HPRD, Lit-BM-17, SPIKE, Wang; PMID 12411495, 16189514]; SP1 [HPRD, MPPI; PMID 8657141, 8657142, 9694791]; YY1 [HPRD, SPIKE, Wang; PMID 12411495, 16189514]

Intercellular roles and location: intracellular